Pathway figure: Naringenin in inhibiting ETEC-induced ferroptosis in IPEC-J2 cells
Paper: Naringenin Inhibits Enterotoxigenic Escherichia coli-Induced Ferroptosis via Targeting HSP90 in IPEC-J2 Cells. Pengxin Jiang, et al. Antioxidants (Basel). 2025 Aug;14(8). PMC12382760, F7
Possible Homo sapiens genes, matched automatically to the figure's text: SLC3A2, SLC7A11, CHAC1, GPX4

Caption: Mechanism of naringenin in inhibiting ETEC-induced ferroptosis in IPEC-J2 cells. Cystine-glutamate antiporter (system Xc-) is composed of SLC7A11 and SLC3A2. SLC7A11 plays a key role in transmembrane transportation of cystine for GSH biosynthesis, which is further involved in the conversion of lipid hydroperoxides into non-toxic lipid alcohols by the catalytic activity of GPX4. This is identified as the system Xc-/GPX4 pathway to prevent ferroptosis. CHAC1 leads to GSH depletion and lipid peroxide accumulation. Ferrous ion (Fe2+) accumulation, Fenton reaction, and inhibition of GPX4 cause lipid peroxidation to trigger ferroptosis. ETEC infection upregulates HSP90, which further inhibits the SLC7A11/GPX4 pathway, resulting in the activation of ferroptosis in IPEC-J2 cells. Naringenin inhibits HSP90 to attenuate ETEC-induced ferroptosis of IPEC-J2 cells
